Lumefantrine Drug Metabolism Action Pathway (SMP0144081)

Organism: Homo sapiens
Category: Drug Action

Compounds and other labels in the diagram
Lumefantrine